Automatic matches of the figure's words to Homo sapiens gene names (unchecked): SEC62, SEC63, ELF2, ATF4, GLE1, WFS1, ATF6, MT-ATP6, HLA-DRB1, BAX, CASP12, 100187907, SVIP, SEL1L

Caption: One example of the top KEGG pathway associated with up-regulated genes in CML228 compared with B73 and Mo17 [–]
Paper: Comparison of meiotic transcriptomes of three maize inbreds with different origins reveals differences in cell cycle and recombination. Nelson Garcia, et al. BMC Genomics. 2022;23:702. PMC9554999, F3
Pathway figure: Comparison of meiotic transcriptomes of three maize inbreds with different origins reveals differences in cell cycle and recombination
